Text mining of the figure suggests these Homo sapiens genes: GRB2, TRAF4, TRAF6

Caption: Schematic of TGF-β-induced canonical (SMAD-dependent) and noncanonical (SMAD-independent) signaling pathways. Inactive TGF-β is secreted into the ECM and sequestered within the LLC. The integrin-mediated activation of the LLC and subsequent release of TGF-β can be modulated by fibrillin. Upon activation, TGF-β binds to TGFR2, leading to the recruitment and phosphorylation of TGFR1, thereby forming a heteromeric TGFR complex that initiates either the SMAD-dependent or non-SMAD signaling pathway. In the SMAD-dependent pathway, the activated TGFR complex phosphorylates receptor-regulated SMADs, which then form a complex with the common-mediator SMAD. This complex translocates into the nucleus and promotes the transcription of fibrosis-related genes, including CTGF, α-SMA, MMPs, and TIMPs. In the non-SMAD pathway, the activated TGFR complex engages various downstream signaling components—such as the SHC adaptor protein (SHC)/growth factor receptor bound protein 2 (GRB2)/Son of sevenless homolog (SOS), TNF receptor associated factor (TRAF)4/6, par-6 family cell polarity regulator (PAR6), and phosphatidylinositol 3-kinase (PI3K) cascades—to mediate alternative cellular responses. Abbreviations: α-SMA Alpha-Smooth Muscle Actin, Co-SMAD Common-mediator Small Mothers Against Decapentaplegic, CTGF Connective Tissue Growth Factor, ECM Extracellular Matrix, GRB2 Growth Factor Receptor-Bound Protein 2, LCC Latency-Associated Complex, LTBP Latent Transforming Growth Factor-β Binding Protein, MMP Matrix Metalloproteinase, PAR6 Partitioning Defective 6 Homolog, PI3K Phosphatidylinositol 3-Kinase, SHC Src Homology 2 Domain-Containing Transforming Protein 1, SMAD Small Mothers Against Decapentaplegic, SOS Son of Sevenless, TGFR1 Transforming Growth Factor-β Receptor 1, TGFR2 Transforming Growth Factor-β Receptor 2, TGF-β Transforming Growth Factor-β, TIMP Tissue Inhibitor of Metalloproteinases, TRAF4/6 Tumor Necrosis Factor Receptor-Associated Factor 4/6
Paper: The stromal microenvironment of ovary: a novel area in polycystic ovary syndrome. Haichang Wang, et al. J Ovarian Res. 2026;19(NA). PMC13255304, F3
Pathway figure: TGF-Beta-induced canonical (SMAD-dependent) and noncanonical (SMAD-independent) signaling pathways
